L-lysine biosynthesis via DAP pathway in Acinetobacter baumannii (strain AYE)

Class: Amino-acid biosynthesis

Sub-pathway: (S)-tetrahydrodipicolinate from L-aspartate
Step 4 of 4: 4-hydroxy-tetrahydrodipicolinate reductase, gene dapB (ABAYE0036), UniProt B0VA26, EC 1.17.1.8
  (S)-2,3,4,5-tetrahydrodipicolinate + NAD(+) + H2O = (2S,4S)-4-hydroxy-2,3,4,5-tetrahydrodipicolinate + NADH + H(+) [RHEA:35323]
  (S)-2,3,4,5-tetrahydrodipicolinate + NADP(+) + H2O = (2S,4S)-4-hydroxy-2,3,4,5-tetrahydrodipicolinate + NADPH + H(+) [RHEA:35331]
  Location: Cytoplasm
  Function: Catalyzes the conversion of 4-hydroxy-tetrahydrodipicolinate (HTPA) to tetrahydrodipicolinate.
  Evidence for the pathway: by sequence model

Sub-pathway: LL-2,6-diaminopimelate from (S)-tetrahydrodipicolinate (succinylase route)
Step 1 of 3: 2,3,4,5-tetrahydropyridine-2,6-dicarboxylate N-succinyltransferase, gene dapD (ABAYE0923), UniProt B0VCW7, EC 2.3.1.117
  (S)-2,3,4,5-tetrahydrodipicolinate + succinyl-CoA + H2O = (S)-2-succinylamino-6-oxoheptanedioate + CoA [RHEA:17325]
  Location: Cytoplasm
  Evidence for the pathway: by sequence model
Step 3 of 3: Succinyl-diaminopimelate desuccinylase, gene dapE (ABAYE0676), UniProt B0V4V8, EC 3.5.1.18
  N-succinyl-(2S,6S)-2,6-diaminopimelate + H2O = (2S,6S)-2,6-diaminopimelate + succinate [RHEA:22608]
  Cofactors: Zn(2+), Co(2+)
  Function: Catalyzes the hydrolysis of N-succinyl-L,L-diaminopimelic acid (SDAP), forming succinate and LL-2,6-diaminopimelate (DAP), an intermediate involved in the bacterial biosynthesis of lysine and meso-diaminopimelic acid, an essential component of bacterial cell walls.
  Evidence for the pathway: by sequence model

Sub-pathway: DL-2,6-diaminopimelate from LL-2,6-diaminopimelate
Step 1 of 1: Diaminopimelate epimerase, gene dapF (ABAYE0861), UniProt B0VDN4, EC 5.1.1.7
  (2S,6S)-2,6-diaminopimelate = meso-2,6-diaminopimelate [RHEA:15393]
  Location: Cytoplasm
  Evidence for the pathway: by sequence model
